Monoamine GPCRs
Organism: Danio rerio. WikiPathways WP1389.
This pathway was inferred from Homo sapiens pathway WP58(r20799)] with a 62% conversion rate.
Classified as: G protein mediated signaling pathway

G protein–coupled receptors (GPCRs) which are also known as seven-(pass)-transmembrane domain receptors, 7TM receptors, heptahelical receptors, serpentine receptor, and G protein–linked receptors (GPLR), constitute a large protein family of receptors that detect molecules outside the cell and activate internal signal transduction pathways and, ultimately, cellular responses. Coupling with G proteins, they are called seven-transmembrane receptors because they pass through the cell membrane seven times. Source: Wikipedia.


Monoamine GPCRs are Rhodopsin-like GPCRs that bind to monoamine neurotransmitters. Monoamine neurotransmitters.

How the pathway is wired (the order is not curated; it follows the arrows of the diagram):
1. (Acetylcholine, Muscarine) binds Muscarinic Acetylcholine Receptors
2. (Epinephrine, Norepinephrine) binds (adra2c, adra1a (adra1aa), adrb3a, adra1b (adra1ba), adra2a, adrb1, adra2b, adra1d, adrb2)
3. Serotonin binds (htr4, htr5b, htr6, htr1d, htr1e, htr7 (htr7a), htr2a (htr2aa), htr1f, htr5a (htr5aa), htr2b, htr1aa, htr1b, htr2c)
4. Histamine binds (hrh1, hrh2 (hrh2b))
5. Dopamine binds (drd3, drd5, drd4, drd2, drd1 (drd1b))
6. drd1 (drd1b) leads to Gs Pathway
7. htr1aa leads to Gi/Go Pathway
8. adra1a (adra1aa) leads to Gq/G11 Pathway
9. hrh1 leads to Gq/G11 Pathway
10. chrm3b leads to Gq/G11 Pathway
11. drd2 leads to Gi/Go Pathway
12. htr1b leads to Gi/Go Pathway
13. adra1b (adra1ba) leads to Gq/G11 Pathway
14. hrh2 (hrh2b) leads to Gs Pathway
15. chrm2a leads to Gi/Go Pathway
16. adra1d leads to Gq/G11 Pathway
17. drd3 leads to Gi/Go Pathway
18. htr1d leads to Gi/Go Pathway
19. chrm3 (chrm3a) leads to Gq/G11 Pathway
20. drd4 leads to Gi/Go Pathway
21. htr1e leads to Gi/Go Pathway
22. adra2a leads to Gi/Go Pathway
23. adra2a leads to Gq/G11 Pathway
24. chrm4a leads to Gi/Go Pathway
25. drd5 leads to Gi/Go Pathway
26. htr1f leads to Gi/Go Pathway
27. adra2b leads to Gi/Go Pathway
28. chrm5a leads to Gq/G11 Pathway
29. htr2a (htr2aa) leads to Gq/G11 Pathway
30. adra2c leads to Gi/Go Pathway
31. htr2b leads to Gq/G11 Pathway
32. adrb1 leads to Gs Pathway
33. htr2c leads to Gq/G11 Pathway
34. adrb2 leads to Gs Pathway
35. adrb3a leads to Gs Pathway
36. htr5a (htr5aa) leads to Gs Pathway
37. htr7 (htr7a) leads to Gs Pathway

Members (29): hrh1, adra2c, htr4, drd3, hrh2b, chrm3a, adra1aa, drd5, adrb3a, adra1ba, chrm2a, htr6, htr1d, chrm3b, htr1e, htr7a, chrm4a, chrm5a, adra2a, htr2aa, htr1f, drd1b, htr5aa, adrb1, adra2b, htr2b, htr1aa, adra1d, htr1b

Compounds: Serotonin, Epinephrine (HMDB0000068), Norepinephrine (HMDB0000216), Acetylcholine (HMDB0000895), Muscarine (PubChem-compound 9308), Histamine, Dopamine

Diagram labels: Histamine Receptors; Dopamine Receptors; Serotonin Receptors; Adrenergic Receptors